Pathway figure: Key protein regulators of hunger and reproductive physiology have gained functional sensitivity to EAA nutritional state by evolving sequences enriched in EAA
Paper: Five hundred million years of hunger: how animals evolved to survive essential amino acid scarcity. Benjamin S. Pickard, et al. Emerg Top Life Sci. 2025 Dec;9(6). PMC12802346, F3
Candidate Homo sapiens genes, from OCR of the figure and alias matching: LEP, ADIG, LRP2, GHRL, MBOAT4, HCRT, NPY, LEPR, SH2B1, TUB, AGRP, POMC, PCSK1, GHSR, HCRTR2, PCSK2, CNR1, GPR151, BRS3, GPRC5B, MC3R, CALCR, NMUR2, GRPR, MC4R, CPE, MRAP2, GNAS, ADCY3, GNRH1, FSHB, SIM1, BDNF, FSHR, PRLHR, PROKR2, PROKR1, MYT1L, NTRK2, GNRHR2, CYP19A1, MCHR2, RXFP2, LHCGR, MC1R, FADS1, FADS2, GNRHR

Caption: In (a), almost 20,000 human proteins are shown on a scatterplot according to their EAA and NEAA compositions (green points). Proteins linked to hunger/reproduction pathways by genetic studies, and with EAA compositions greater than one standard deviation above the mean, are shown superimposed (yellow circles). Their protein symbols are listed below the plot as yellow rectangles (reproduction) or yellow ovals (hunger), and positioned according to increasing relative EAA richness left-to-right. Black text indicates GPCR proteins, whereas red text highlights non-GPCR proteins. For example, the pivotal reproductive GPCR protein, GNRHR, is ranked 161st most EAA-rich out of 19,943 proteins (after exclusion of the olfactory and bitter taste receptor clusters). This places it two standard deviations above the mean. All GPCRs, except for the large bitter taste and olfactory subfamilies, have also been plotted as black points to illustrate their inherent compositional bias towards EAA richness. In (b), the extreme EAA compositions of the olfactory and bitter taste receptors are highlighted. In (c), the leptin–melanocortin pathway of hunger regulation is shown to contain four proteins, LEP, ADIG, MC3R, and MC4R, with an extreme EAA composition. The pathway triggers shown in grey rectangles increase leptin expression and, thus, decrease appetite, whereas insufficiencies in both lipids and EAAs (orange rectangles) result in reduced leptin expression and pathway response, leading to an increase in hunger and food-seeking behaviours. In (d), further hunger, pubertal development, and fertility pathways illustrate the high EAA composition, and potential sensitivity, of their receptor components. Abbreviations: GNRHR, gonadotropin-releasing factor receptor; MC3R, melanocortin 3 receptor
